Caption: Proposed models of polyamines metabolism and aIF5A in Hfx. volcanii. (a) Predicted pathways of polyamines synthesis from arginine substrate. Dashed arrows indicate proposed reaction; solid arrow indicates known reaction. (b–d) Proposed substrates of DHS. HVO_1958 encodes a potential arginine decarboxylase; HVO_2299 an agmatinase-like; HVO_0255 a spermidine synthase; HVO_B0182 a spermidine synthase or a homospermidine synthase; and HVO_2297 a potential deoxyhypusine synthase.
Paper: Deciphering the Translation Initiation Factor 5A Modification Pathway in Halophilic Archaea. Laurence Prunetti, et al. Archaea. 2016;2016:7316725. PMC5178350, Figure 1
Pathway figure: Proposed models of polyamines metabolism and aIF5A in Hfx
